Reaction: dTDP-beta-L-vancosamine (MNXM11465) + devancosaminyl-vancomycin (MNXM1368152) = vancomycin (MNXM1372116) + dTDP (MNXM152) + H(+) (MNXM1)
Mass and charge balanced.

The same reaction in each source database:
- MetaCyc: dTDP-beta-L-vancosamine + devancosaminyl-vancomycin => vancomycin + dTDP + H+
- ModelSEED: dTDP-L-vancosamine + devancosaminyl-vancomycin = dTDP + Vancomycin

Names: devancosaminyl-vancomycin vancosaminetransferase
EC numbers: 2.4.1.322 (devancosaminyl-vancomycin vancosaminetransferase)
Source identifiers: MetaCyc RXN-15235, ModelSEED rxn43141
MetaNetX MNXR196392
